MNXR180435: Average SQDG Lipid

Reaction: UDP-alpha-D-6-sulfoquinovose (MNXM3379) + 2 d (MNXM507442) + sn-glycerol 3-phosphate (MNXM66) + H2O (WATER) = Sulfoquinovosyldiacyglycerol (MNXM683355) + Uracil Diphosphate (MNXM722397) + 2 CoA (MNXM727276) + phosphate (MNXM9)
Not balanced or not checked.
Compounds:
- UDP-alpha-D-6-sulfoquinovose (MNXM3379; chebi:60009), C15H21N2O19P2S, charge -3, SMILES O=C1C=CN([C@@H]2O[C@H](COP(=O)([O-])OP(=O)([O-])O[C@H]3O[C@H](CS(=O)(=O)[O-])[C@@H](O)[C@H](O)[C@H]3O)[C@@H](O)[C@H]2O)C(=O)N1
- d (MNXM507442; seedM:cpd29957)
- sn-glycerol 3-phosphate (MNXM66; chebi:57597), C3H7O6P, charge -2, SMILES O=P([O-])([O-])OC[C@H](O)CO
- H2O (WATER; mnx:WATER), H2O, charge 0, SMILES [H]O[H]
- Sulfoquinovosyldiacyglycerol (MNXM683355; seedM:cpd30010)
- Uracil Diphosphate (MNXM722397; seedM:cpd30012)
- CoA (MNXM727276; chebi:57287), C21H32N7O16P3S, charge -4, SMILES CC(C)(COP(=O)([O-])OP(=O)([O-])OC[C@H]1O[C@@H](N2C=NC3=C2N=CN=C3N)[C@H](O)[C@@H]1OP(=O)([O-])[O-])[C@@H](O)C(=O)NCCC(=O)NCCS
- phosphate (MNXM9; chebi:43474), HO4P, charge -2, SMILES [H]OP(=O)([O-])[O-]
EC numbers: 2.3.1.15 (glycerol-3-phosphate 1-O-acyltransferase); 2.3.1.51 (1-acylglycerol-3-phosphate O-acyltransferase); 3.1.3.4 (phosphatidate phosphatase)

The same reaction in each source database:
- ModelSEED rxn33924 (Average SQDG Lipid; JM_Cre_223): H2O + Glycerol-3-phosphate + UDP-6-sulfoquinovose + 2 d = Phosphate + 2 CoA + Sulfoquinovosyldiacyglycerol + Uracil Diphosphate
